Data on one enzyme class from the literature (BRENDA)

Wagner, M.; Shen, L.; Albersmeier, A.; van der Kolk, N.; Kim, S.; Cha, J.; Brไsen, C.; Kalinowski, J.; Siebers, B.; Albers, S.V. Sulfolobus acidocaldarius transports pentoses via a carbohydrate uptake transporter 2 (CUT2)-type ABC transporter and metabolizes them through the aldolase-independent Weimberg pathway (2018), Appl. Environ. Microbiol., 84, e01273-17 .
Organisms: Sulfolobus acidocaldarius, Sulfolobus acidocaldarius MW001
Reaction and mechanism: ATP + H2O + D-xylose-[xylose-binding protein][side 1] = ADP + phosphate + D-xylose[side 2] + [xylose-binding protein][side 1] ((1)) [Sulfolobus acidocaldarius]; ATP + H2O + L-arabinose-[arabinose-binding protein][side 1] = ADP + phosphate + L-arabinose[side 2] + [arabinose-binding protein][side 1] ((2)) [Sulfolobus acidocaldarius]
Natural substrates and products: ATP + H2O + D-xylose-[D-xylose/L-arabinose-binding protein Saci_2122][side 1] -> ADP + phosphate + D-xylose[side 2] + [D-xylose/L-arabinose-binding protein Saci_2122][side 1] [Sulfolobus acidocaldarius, Sulfolobus acidocaldarius MW001]; ATP + H2O + D-xylose-[xylose-binding protein][side1] -> ADP + phosphate + D-xylose[side2] + [xylose-binding protein][side1] [Sulfolobus acidocaldarius, Sulfolobus acidocaldarius MW001]; ATP + H2O + L-arabinose-[arabinose-binding protein][side1] -> ADP + phosphate + L-arabinose[side2] + [arabinose-binding protein][side1] [Sulfolobus acidocaldarius, Sulfolobus acidocaldarius MW001]
Substrates and products: ATP + H2O + D-xylose-[xylose-binding protein][side1] -> ADP + phosphate + D-xylose[side2] + [xylose-binding protein][side1] (ABC substrate-binding protein, locus name saci_2122) [Sulfolobus acidocaldarius, Sulfolobus acidocaldarius MW001]; ATP + H2O + L-arabinose-[arabinose-binding protein][side1] -> ADP + phosphate + L-arabinose[side2] + [arabinose-binding protein][side1] (ABC substrate-binding protein, locus name saci_2122) [Sulfolobus acidocaldarius, Sulfolobus acidocaldarius MW001]
Function: physiological function (the ABC transporter consists of the substrate binding protein (Saci_2122 XylF), the ABC transporter-associated transmembrane domain (Saci_2121 XylH), and the nucleotide binding domain (Saci_2120 XylG) and transports D-xylose and L-arabinose into the cell. Single-gene deletion of the ABC transporter subunits results in a growth defect on D-xylose and L-arabinose) [Sulfolobus acidocaldarius]
Expression: up-regulated (comparison of the transcriptome of Sulfolobus acidocaldarius MW001 grown on peptides alone and peptides in the presence of D-xylose allows the identification of the ABC transporter for D-xylose and L-arabinose transport. More than 10fold transcriptional upregulation is observed for the genes saci_2122 (ABC-type substrate binding protein), saci_2121 (ABC-type transmembrane domain). saci_2120 transcripts (ABC-type nucleotide binding domain) are 8.97fold upregulated in cells growing in the presence of D-xylose. ABC substrate-binding protein (saci_2122) transcripts are highly upregulated in the same range when cells are grown in the presence of all tested pentoses, i.e., D-arabinose, L-arabinose, and D-xylose, but are not induced by the other tested sugars. Transcription of the entire ABC transport system is responsive to pentoses but not to hexoses (D-glucose), disaccharides (sucrose), or polysaccharides (dextrin)) [Sulfolobus acidocaldarius]
Localisation: membrane [Sulfolobus acidocaldarius]
Subunits: homodimer (the ABC transporter can be classified according to the Transporter Classification Database to the carbohydrate uptake transporter-2 (CUT2) family with a 10-transmembrane-spanning TMD subunit and only a single nucleotide binding domain, probably forming a homodimer) [Sulfolobus acidocaldarius]
Molecular weight: 46000 Da (ABC-type substrate binding protein (saci_2122), SDS-PAGE) [Sulfolobus acidocaldarius]

Johnsen, U.; Ortjohann, M.; Sutter, J.M.; Geweke, S.; Schoenheit, P. Uptake of D-xylose and L-arabinose in Haloferax volcanii involves an ABC transporter of the CUT1 subfamily (2019), FEMS Microbiol. Lett., 366, fnz089.
Organisms: Haloferax volcanii, Haloferax volcanii H26
Natural substrates and products: ATP + H2O + D-xylose-[substrate-binding protein xacG][side 1] -> ADP + phosphate + D-xylose[side 2] + [substrate-binding protein xacG][side 1] [Haloferax volcanii, Haloferax volcanii H26]; ATP + H2O + D-xylose-[xylose-binding protein][side 1] -> ADP + phosphate + D-xylose[side 2] + [xylose-binding protein][side 1] [Haloferax volcanii, Haloferax volcanii H26]; ATP + H2O + L-arabinose-[arabinose-binding protein][side 1] -> ADP + phosphate + L-arabinose[side 2] + [arabinose-binding protein][side 1] [Haloferax volcanii, Haloferax volcanii H26]; ATP + H2O + L-arabinose-[substrate-binding protein xacG][side 1] -> ADP + phosphate + L-arabinose[side 2] + [substrate-binding protein xacG][side 1] [Haloferax volcanii, Haloferax volcanii H26]
Expression: up-regulated (the enzyme is upregulated by both D-xylose and D-arabinose mediated by the transcriptional regulator XacR) [Haloferax volcanii]; up-regulated (the xacGHIJK cluster is transcriptionally upregulated by D-xylose and L-arabinose. XacR acts as activator of the enzyme genes) [Haloferax volcanii]

Rottmann, T.; Klebl, F.; Schneider, S.; Kischka, D.; Rüscher, D.; Sauer, N.; Stadler, R. Sugar transporter STP7 specificity for L-arabinose and D-xylose contrasts with the typical hexose transporters STP8 and STP12 (2018), Plant Physiol., 176, 2330-2350.
Organisms: Arabidopsis thaliana
Natural substrates and products: ATP + H2O + D-xylose-[xylose-binding protein][side 1] -> ADP + phosphate + D-xylose[side 2] + [xylose-binding protein][side 1]; ATP + H2O + L-arabinose-[arabinose-binding protein][side 1] -> ADP + phosphate + L-arabinose[side 2] + [arabinose-binding protein][side 1] (highest activity)
Substrates and products: ATP + H2O + L-arabinose-[arabinose-binding protein][side 1] -> ADP + phosphate + L-arabinose[side 2] + [arabinose-binding protein][side 1] (highest activity with L-arabinose); the enzyme does not transport hexoses
Inhibitors (-): carbonyl cyanide m-chlorophenyl-hydrazone (i.e. CCCP, 7% residual activity at 0.05 mM); D-arabinose (87% residual activity at 2.5 mM); D-fructose (85% residual activity at 2.5 mM); D-galactose (81% residual activity at 2.5 mM); D-glucose (88% residual activity at 2.5 mM); D-raffinose (85% residual activity at 2.5 mM); D-ribose (84% residual activity at 2.5 mM); D-xylose (42% residual activity at 2.5 mM); L-arabinose (42% residual activity at 2.5 mM); mannose (86% residual activity at 2.5 mM); sorbit (74% residual activity at 2.5 mM); sucrose (85% residual activity at 2.5 mM)
Function: physiological function (the enzyme contributes to the uptake and recycling of cell wall sugars)
Localisation: plasma membrane
Source tissue: not detected in pollen tubes; root; silique
pH optimum: 4
Cloning: expressed in the hexose transport- and invertase-deficient Saccharomyces cerevisiae strain CSY4000

Enzyme: EC 7.5.2.13: ABC-type D-xylose/L-arabinose transporter.
Wagner 2018, Protein: xylH (Q4J711), xylF (Q4J710) (xylH (Q4J711), xylF (Q4J710): Q4J711: ABC-type transmembrane domain (saci_2121), Q4J710: ABC-type substrate binding protein (saci_2122), saci_2120: ABC-type nucleotide binding domain, putative ATPase. saci_2120 is cotranscribed with saci_2122 and saci_2121 as a single mRNA; strain MW001 is a pyrE deletion mutant of Sulfolubus acidocaldarius wild type strain DSM 639 missing 322 bp) [Sulfolobus acidocaldarius, Sulfolobus acidocaldarius MW001]
Wagner 2018, Names used: carbohydrate uptake transporter-2 [Sulfolobus acidocaldarius]; CUT2 ABC transporter [Sulfolobus acidocaldarius]
Johnsen 2019, Names used: carbohydrate uptake transporter 1 [Haloferax volcanii]; Cut1 [Haloferax volcanii]; pentose specific ABC transporter [Haloferax volcanii]; xacG [Haloferax volcanii]; xacGHIJK [Haloferax volcanii]
Rottmann 2018, Protein: STP7 (O04249) (ecotype Col-0)
Rottmann 2018, Names used: STP7